# TNFRSF13B-TNFSF13B complex

Organism: Homo sapiens
Source: CORUM
Cell line: HEK293 cells; B cell library
Purification: two hybrid; fluorescence-activated cell sorting
Reference: PMID 10880535

TACI interacts with the receptor TALL1 (TNFRSF13B; BAFF) on the surface of B cells and is involved in B cell proliferation regulation. Soluble TACI extracellular domain protein specifically blocks TALL1-mediated B cell proliferation and inhibits antibody production to both T cell-dependent and -independent antigens.

Subunits (2):
- TNFRSF13B (TNF receptor superfamily member 13B): Tumor necrosis factor receptor superfamily member 13B
- TNFSF13B (TNF superfamily member 13b): Tumor necrosis factor ligand superfamily member 13B

Synonyms: BAFF-TACI1 complex; TALL1-TACI1 complex
Functions: tumor necrosis factor receptor superfamily complex; tumor necrosis factor receptor activity; activation of NF-kappaB-inducing kinase activity; regulation of B cell proliferation; tumor necrosis factor-mediated signaling pathway; positive regulation of NF-kappaB transcription factor activity
Disease: BAFF regulates homeostasis of peripheral B cells and is elevated in the circulation of patients with autoimmune diseases such as systemic lupus erythematosus (PMID: 30524439).
Drugs: Belimumab is a recombinant, fully human IgG-l monoclonal antibody that is approved for the treatment of systemic lupus erythematosus. Belimumab binds to the soluble and membrane-bound form of BAFF in U937 cells, which subsequently inhibits BAFF's interaction with its receptors expressed on immune cells (PMID: 30524439; 39222149).
